PDE1A: pathway-derived functional interactions
Reactome functional interaction network. Organism: Homo sapiens.

- PDE1A is functionally linked, without direction, to [same reaction] CALM3.